TFIIH
Type: complex
Organism: Homo sapiens
Identifier: SIGNOR-C457
Members: ERCC2, ERCC3, GTF2H1, GTF2H2, GTF2H3, GTF2H2C, GTF2H5, GTF2H4, CAK complex

Targets:
TFIIH (complex) up-regulates DNA_repair (phenotype) (indirect). PMID 30860024
TFIIH (complex) up-regulates Nucleotide-excision_repair (phenotype) (indirect). PMID 30860024
TFIIH (complex) up-regulates ESR1 by phosphorylation at Ser118. PMID 10949034
TFIIH (complex) up-regulates NR5A1 by phosphorylation at Ser203. PMID 17901130
TFIIH (complex) up-regulates the activity of POLR2A by phosphorylation at Ser1717, Ser1626, Ser1787, Ser1675, Ser1864, Ser1738, Ser1899, Ser1882, Ser1951, Ser1766, Ser1934, Ser1920, Ser1654, Ser1724, Ser1619, Ser1668, Ser1647, Ser1913, Ser1892, Ser1944, Ser1696, Ser1927, Ser1871. PMID 24746699
TFIIH (complex) down-regulates AR by phosphorylation at Ser516. PMID 21157430
TFIIH (complex) down-regulates E2F1 by phosphorylation at Thr433, Ser403. PMID 10428966
TFIIH (complex) destabilizes POLR2A by phosphorylation at Ser1654, Ser1871, Ser1944, Ser1766, Ser1934, Ser1951, Ser1927, Ser1696, Ser1787, Ser1626, Ser1913, Ser1864, Ser1619, Ser1738, Ser1882, Ser1668, Ser1899, Ser1920, Ser1647, Ser1724, Ser1717, Ser1675, Ser1892. PMID 14662762
TFIIH (complex) acts, with unknown effect, on RARA by phosphorylation at Ser77. PMID 11955452